# MFSD11
Organism: Homo sapiens
Identifier: O43934
Protein name: UNC93-like protein MFSD11

Regulation collected from pathway and interaction resources:
FOXP3 (Forkhead box protein P3) regulates transcription of MFSD11 [HTRIdb; PMID 20554955]

Intercellular roles and location: cell surface, intracellular, transmembrane